Protocadherin-11 X-linked (gene PCDH11X, UniProt Q9BZA7, HMDBP07866); also called PCDH-X, Protocadherin on the X chromosome, Protocadherin-11, Protocadherin-S

Organism: Homo sapiens
Location: Cell membrane; Single-pass type I membrane protein (Potential)
General function: Involved in calcium ion binding
Specific function: Potential calcium-dependent cell-adhesion protein
Domains: Cadherin (PF00028), Cadherin_2 (PF08266), Protocadherin (PF08374)

Associated metabolites
Calcium

Gene Ontology
Component: cell part; membrane; plasma membrane
Function: ion binding; cation binding; metal ion binding; binding; calcium ion binding
Process: cellular process; cell adhesion; cell-cell adhesion; homophilic cell adhesion

References
PMID 15772651, PMID 16959974, PMID 10718198, PMID 12815422, PMID 10644456, PMID 11003707, PMID 14727141